7-cyano-7-deazaguanine biosynthesis in Xanthomonas oryzae pv. oryzae (strain MAFF 311018)

Class: Purine metabolism

Member: 7-cyano-7-deazaguanine synthase, gene queC (XOO1569), UniProt Q2P553, EC 6.3.4.20
  7-carboxy-7-carbaguanine + NH4(+) + 2 ATP => 7-cyano-7-carbaguanine + 2 AMP + 2 diphosphate + 2 H(+) [RHEA:27982]
  7-carboxy-7-carbaguanine + ATP + H(+) => 7-carboxyadenylyl-7-carbaguanine + diphosphate [RHEA:85175]
  7-carboxyadenylyl-7-carbaguanine + NH4(+) => 7-amido-7-carbaguanine + AMP + 2 H(+) [RHEA:85179]
  7-amido-7-carbaguanine + ATP => 7-iminomethyladenylyl-7-carbaguanine + diphosphate [RHEA:85183]
  7-iminomethyladenylyl-7-carbaguanine => 7-cyano-7-carbaguanine + AMP + H(+) [RHEA:85187]
  Cofactors: Zn(2+)
  Function: Catalyzes the ATP-dependent conversion of 7-carboxy-7-deazaguanine (CDG) to 7-cyano-7-deazaguanine (preQ(0)).
  Evidence for the pathway: by sequence model
